Calystegin B2
KEGG compound C10851
Also called: Calystegine B2

[Properties]
- Formula: C7H13NO4
- Exact mass: 175.0845
- Mol weight: 175.18

[Modules]
- Lovastatin biosynthesis, malonyl-CoA => lovastatin acid (M00893)

[Cross-references]
- CAS: 127414-85-1
- PubChem: 13034
- ChEBI: 3337
- KNApSAcK: C00002283
- NIKKAJI: J657.463G
